EC 1.1.2.6: polyvinyl alcohol dehydrogenase (cytochrome) (BRENDA)
Synonyms: dehydrogenase, polyvinyl alcohol, EC 1.1.99.23, poly(vinyl alcohol) dehydrogenase, PVA dehydrogenase, PVA-DH, pvaA, PVADH, PVADH-S, pyrroloquinoline quinone-dependent polyvinyl alcohol dehydrogenase
MetaCyc pathways: polyvinyl alcohol degradation

Shimao, M.; Onishi, S.; Kato, N.; Sakazawa, C. Pyrroloquinoline quinone-dependent cytochrome reduction in polyvinyl alcohol-degrading Pseudomonas sp. strain VM15C (1989), Appl. Environ. Microbiol., 55, 275-278.
Organisms: Pseudomonas sp.
Protein: strain VM15C, strain NDl (a polyvinyl alcohol oxidase-deficient mutant of Pseudomonas sp. strain VM15C)
Natural substrates and products: polyvinyl alcohol + oxidized acceptor -> polyvinyl alcohol containing oxo-groups + reduced acceptor (reaction in bacterial polyvinyl alcohol degradation, couples polyvinyl alcohol dehydrogenation to cytochrome reduction)
Cofactors: pyrroloquinoline quinone (functions as a coenzyme, mutant strain NDl (a polyvinyl alcohol oxidase-deficient mutant of Pseudomonas sp. strain VM15C) grows on polyvinyl alcohol and required PQQ for utilization of polyvinyl alcohol as an essential growth factor)
Names used: PVA dehydrogenase

Shimao, M.; Ninomiyaaa, K.; Kuno, O.; Kato, N.; Sakazawa, C. Existence of a novel enzyme, pyrroloquinoline quinone-dependent polyvinyl alcohol dehydrogenase, in a bacterial symbiont, Pseudomonas sp. strain VM15C (1986), Appl. Environ. Microbiol., 51, 268-275.
Organisms: Pseudomonas sp., Pseudomonas sp. VM15C
Substrates and products: the enzyme shows dehydrogenase activity with 2,5-hexanediol, 4-heptanol, 2-hexanol, and 2-pentanol at 20-45% of the activity with polyvinyl alcohol [Pseudomonas sp.]; polyvinyl alcohol + acceptor -> polyvinyl alcohol containing oxo-groups + reduced acceptor (pyrroloquinoline quinone-dependent polyvinyl alcohol dehydrogenase requires pyrroloquinoline quinone for polyvinyl alcohol dehydrogenation with phenazine methosulfate, phenazine ethosulfate, and 2,6-dichlorophenolindophenol as electron acceptors) [Pseudomonas sp.]
Cofactors: pyrroloquinoline quinone [Pseudomonas sp.]
Localisation: membrane [Pseudomonas sp.]
pH optimum: 7.5 (assay at) [Pseudomonas sp.]
Temperature optimum: 30 °C (assay at) [Pseudomonas sp.]
Purification: partial [Pseudomonas sp.]
Names used: PVA dehydrogenase [Pseudomonas sp.]; pyrroloquinoline quinone-dependent polyvinyl alcohol dehydrogenase [Pseudomonas sp.]

Hatanaka, T.; Asahi, N.; Tsuji, M. Purification and characterization of poly(vinyl alcohol) dehydrogenase from Pseudomonas sp. 113P3 (1995), Biosci. Biotechnol. Biochem., 59, 1813-1816.
Organisms: Pseudomonas sp., Pseudomonas sp. 113P3
Substrates and products: 1,3-butanediol + oxidized 2,6-dichlorophenolindophenol -> ? (57% of activity with 2,4-pentanediol) [Pseudomonas sp., Pseudomonas sp. 113P3]; 1,3-cyclohexanediol + oxidized 2,6-dichlorophenolindophenol -> ? (393% of activity with 2,4-pentanediol) [Pseudomonas sp., Pseudomonas sp. 113P3]; 2,4-pentanediol + oxidized 2,6-dichlorophenolindophenol -> ? (enzyme shows only activity against meso-2,4-pentanediol) [Pseudomonas sp., Pseudomonas sp. 113P3]; no activity with methanol, ethanol, 1-propanol, 1-butanol, 4-heptanol, 2-hexanol and 2-pentanol [Pseudomonas sp., Pseudomonas sp. 113P3]; polyvinyl alcohol + oxidized 2,6-dichlorophenolindophenol -> polyvinyl alcohol containing oxo-groups + reduced 2,6-dichlorophenolindophenol (activity is 6.7fold higher than activity with 2,4-pentanediol) [Pseudomonas sp., Pseudomonas sp. 113P3]
Cofactors: heme (hemequino-protein, 1.03 mol of heme per mol of apoenzyme) [Pseudomonas sp.]; pyrroloquinoline quinone (the enzyme purified in presence of EDTA shows no activity until pyrroloquinoline quinone, Ca2+, Mg2+ are added) [Pseudomonas sp.]
Metals and ions: Ca2+ (stimulates, the enzyme purified in presence of EDTA shows no activity until pyrroloquinoline quinone, Ca2+, Mg2+ are added) [Pseudomonas sp.]; Mg2+ (stimulating effect is far less than with Ca2+, the enzyme purified in presence of EDTA shows no activity until pyrroloquinoline quinone, Ca2+, Mg2+ are added) [Pseudomonas sp.]
Specific activity: 19.8 µmol/min/mg [Pseudomonas sp.]
Subunits: monomer (1 * 67000, SDS-PAGE) [Pseudomonas sp.]
Molecular weight: 67000 Da (gel filtration) [Pseudomonas sp.]
pH optimum: 7.2 [Pseudomonas sp.]
Temperature optimum: 37 °C [Pseudomonas sp.]
Names used: PVA dehydrogenase [Pseudomonas sp.]; PVADH [Pseudomonas sp.]

Hatanaka, T.; Kawahara, T.; Asahi, N.; Tsuji, M. Effects of the structure of poly(vinyl alcohol) on the dehydrogenation reaction by poly(vinyl alcohol) dehydrogenase from Pseudomonas sp. 113P3 (1995), Biosci. Biotechnol. Biochem., 59, 1229-1231.
Organisms: Pseudomonas sp., Pseudomonas sp. 113P3
Substrates and products: 1,2-cyclohexanediol + oxidized 2,6-dichlorophenolindophenol -> ? (1.8% of activity with polyvinyl alcohol) [Pseudomonas sp., Pseudomonas sp. 113P3]; 1,3-butanediol + oxidized 2,6-dichlorophenolindophenol -> ? [Pseudomonas sp., Pseudomonas sp. 113P3]; 1,3-cyclohexanediol + oxidized 2,6-dichlorophenolindophenol -> ? [Pseudomonas sp., Pseudomonas sp. 113P3]; 1,3-cyclohexanedione + reduced 2,6-dichlorophenolindophenol -> ? [Pseudomonas sp., Pseudomonas sp. 113P3]; 2,4-pentanediol + oxidized 2,6-dichlorophenolindophenol -> ? [Pseudomonas sp., Pseudomonas sp. 113P3]; polyvinyl alcohol + oxidized 2,6-dichlorophenolindophenol -> polyvinyl alcohol containing oxo-groups + reduced 2,6-dichlorophenolindophenol (increasing hydrophobicity of polyvinyl alcohol increases affinity and activity of the enzyme) [Pseudomonas sp.]
KM: effect of saponification degree and ethylene contents of polyvinyl acohol-related polymers, effect of polymerization degree of polyvinyl acohol-related polymers, effect on tacticity of polyvinyl acohol-related polymers, Km-values in mg/ml [Pseudomonas sp.]
pH optimum: 7.2 (assay at) [Pseudomonas sp.]
Temperature optimum: 37 °C (assay at) [Pseudomonas sp.]
Names used: poly(vinyl alcohol) dehydrogenase [Pseudomonas sp.]; PVADH-S [Pseudomonas sp.]

Shimao, M.; Tamogami, T.; Nishi, K.; Harayama, S. Cloning and characterization of the gene encoding pyrroloquinoline quinone-dependent poly(vinyl alcohol) dehydrogenase of Pseudomonas sp. strain VM15C (1996), Biosci. Biotechnol. Biochem., 60, 1056-1062.
Organisms: Pseudomonas sp., Pseudomonas sp. VM15C
Protein: pvaA (P77931) [Pseudomonas sp., Pseudomonas sp. VM15C]
Cofactors: heme [Pseudomonas sp.]; pyrroloquinoline quinone (enzyme expressed in Escherichia coli requires pyrroloquinoline quinone for activity) [Pseudomonas sp.]
Metals and ions: Ca2+ (stimulates in presence of exogenous pyrroloquinoline quinone) [Pseudomonas sp.]; Mg2+ (stimulation is less efficient than with Ca2+) [Pseudomonas sp.]
Inhibitors (-): EDTA (1 mM, complete inhibition) [Pseudomonas sp.]
Subunits: x * 68045, calculated from sequence [Pseudomonas sp.]
Molecular weight: 68045 Da (x * 68045, calculated from sequence) [Pseudomonas sp.]
Cloning: expression in Escherichia coli [Pseudomonas sp.]
Names used: poly(vinyl alcohol) dehydrogenase [Pseudomonas sp.]

Shimao, M.; Tamogami, T.; Kishida, S.; Harayama, S. The gene pvaB encodes oxidized polyvinyl alcohol hydrolase of Pseudomonas sp. strain VM15C and forms an operon with the polyvinyl alcohol dehydrogenase gene pvaA (2000), Microbiology, 146, 649-657.
Organisms: Pseudomonas sp., Pseudomonas sp. VM15C
Protein: pvaA (P77931) [Pseudomonas sp., Pseudomonas sp. VM15C]
Substrates and products: polyvinyl alcohol + acceptor -> polyvinyl alcohol containing beta-dioxo groups + reduced acceptor (the enzyme introduces beta-dioxo groups into the polyvinyl alcohol molecule. The saturation level of beta-diketone groups introduced into polyvinyl alcohol is about 3.5% of the total vinyl alcohol units) [Pseudomonas sp., Pseudomonas sp. VM15C]
Function: metabolism (the gene pvaB encodes oxidized polyvinyl alcohol hydrolase and forms an operon with the polyvinyl alcohol dehydrogenase gene pvaA) [Pseudomonas sp.]
Names used: pvaA [Pseudomonas sp.]; PVADH [Pseudomonas sp.]

Hirota-Mamoto, R.; Nagai, R.; Tachibana, S.; Yasuda, M.; Tani, A.; Kimbara, K.; Kawai, F. Cloning and expression of the gene for periplasmic poly(vinyl alcohol) dehydrogenase from Sphingomonas sp. strain 113P3, a novel-type quinohaemoprotein alcohol dehydrogenase (2006), Microbiology, 152, 1941-1949.
Organisms: Sphingopyxis sp.
Protein: pvadh (Q588Z1)
Substrates and products: polyvinyl alcohol + oxidized 2,6-dichlorophenolindophenol -> polyvinyl alcohol containing oxo-groups + reduced 2,6-dichlorophenolindophenol (polyvinyl alcohol(117))
Cofactors: pyrroloquinoline quinone
Specific activity: 18 µmol/min/mg
Localisation: periplasm
pH optimum: 7.2 (assay at)
Temperature optimum: 37 °C (assay at)
Cloning: recombinant PVADH tagged with hexahistidine is expressed in Escherichia coli. The three genes encoding oxidized polyvinyl alcohol hydrolase (EC 3.7.1.7), poly(vinyl alcohol) dehydrogenase and cytochrome c are expressed constitutively and form an operon
Purification: recombinant enzyme
Names used: poly(vinyl alcohol) dehydrogenase; PVA dehydrogenase; pvaA; PVADH

Mamoto, R.; Hu, X.; Chiue, H.; Fujioka, Y.; Kawai, F. Cloning and expression of soluble cytochrome c and its role in polyvinyl alcohol degradation by polyvinyl alcohol-utilizing Sphingopyxis sp. strain 113P3 (2008), J. Biosci. Bioeng., 105, 147-151.
Organisms: Sphingopyxis sp.
Protein: pvadh (Q588Z1) (the gene encoding the enzyme is located in the pva operon)
Natural substrates and products: polyvinyl alcohol + ferricytochrome c -> polyvinyl alcohol containing oxo-groups + ferrocytochrome c + H+ (cytochrome c involved in the pva operon is a physiological primary electron acceptor for PVADH)
Substrates and products: polyvinyl alcohol + ferricytochrome c -> polyvinyl alcohol containing oxo-groups + ferrocytochrome c + 2 H+
Cofactors: cytochrome c (cytochrome c involved in the pva operon is a physiological primary electron acceptor for polyvinyl-alcohol dehydrogenase)
Function: physiological function (the cytochrome c involved in the pva operon is a physiological primary electron acceptor for PVADH, and PVA dehydrogenation is linked with the respiratory chain in Sphingopyxis sp. strain 113P3)
Localisation: periplasm
Temperature optimum: 30 °C (assay at)
Names used: PVA dehydrogenase; PVADH

Kawai, F.; Hu, X. Biochemistry of microbial polyvinyl alcohol degradation (2009), Appl. Microbiol. Biotechnol., 84, 227-237.
Organisms: Sphingopyxis sp.
Protein: strains 113P3 and PVA3
Natural substrates and products: polyvinyl alcohol + 2 ferricytochrome c -> polyvinyl alcohol containing oxo-groups + 2 ferrocytochrome c + 2 H+ (the enzyme is involved in polyvinyl alcohol degradation)
Substrates and products: polyvinyl alcohol + ferricytochrome c -> polyvinyl alcohol containing oxo-groups + ferrocytochrome c + 2 H+
Function: physiological function (the enzyme is involved in polyvinyl alcohol degradation)
Cloning: pva operon, DNA and amino acid sequence determination and analysis of the complete operon in strain 113P3, genetic organization, overview
Names used: PVA-DH

Hu, X.; Mamoto, R.; Shimomura, Y.; Kimbara, K.; Kawai, F. Cell surface structure enhancing uptake of polyvinyl alcohol (PVA) is induced by PVA in the PVA-utilizing Sphingopyxis sp. strain 113P3 (2000), Arch. Microbiol., 188, 235-241.
Organisms: Sphingopyxis sp.
Natural substrates and products: degradation of polyvinyl alcohol must be performed by periplasmic polyvinyl alcohol dehydrogenase after uptake into the periplasm. A specific ultrastructural change on the cell surface is induced by polyvinyl alcohol and enhances the uptake of polyvinyl alcohol in the Sphingopyxis sp. strain 113P3
Localisation: periplasm
Names used: PVA dehydrogenase; PVA-DH